rybB
Escherichia coli K-12 MG1655, sRNATarBase 3

Regulator gene: ncRNA

Repressed targets (24):
- ompC, outer membrane porin C: mRNA target, target positions -53..-4; sRNA positions 1..30, 46..57
- ompW, outer membrane protein W: mRNA target, target positions -13..20; sRNA positions 1..31
- tsx, nucleoside-specific channel-forming protein Tsx: mRNA target, target positions -27..-22, -12..-6; sRNA positions 1..7, 11..16
- ompA, outer membrane protein A: mRNA target, target positions 21..32; sRNA positions 1..13
- ycfL, DUF1425 domain-containing protein YcfL: mRNA target, target positions -47..-18; sRNA positions 1..25
- ygiM, putative signal transduction protein (SH3 domain): mRNA target, target positions -74..-53; sRNA positions 1..22
- rbsB, ribose ABC transporter periplasmic binding protein: mRNA target, target positions -73..-64; sRNA positions 1..10
- fiu, Fe catecholate outer membrane transporter Fiu: mRNA target, target positions -84..-69; sRNA positions 1..14
- ompF, outer membrane porin F: mRNA target, target positions -60..-36; sRNA positions 1..22
- fadL, long-chain fatty acid outer membrane channel/bacteriophage T2 receptor: mRNA target, target positions -12..5; sRNA positions 1..19
- nmpC, pseudo: mRNA target, target positions -19..10; sRNA positions 1..23
- hinT, purine nucleoside phosphoramidase: mRNA target, target positions -12..5; sRNA positions 1..16
- rluD, 23S rRNA pseudouridine(1911/1915/1917) synthase: mRNA target, target positions -15..5; sRNA positions 1..16
- yfeK, DUF5329 domain-containing protein YfeK: mRNA target
- fimA, type 1 fimbriae major subunit: mRNA target, target positions -15..-2; sRNA positions 5..18
- lamB, maltose outer membrane channel/phage lambda receptor protein: mRNA target, target positions -40..-15; sRNA positions 3..24
- rraB, ribonuclease E inhibitor protein B: mRNA target
- ydeN, putative sulfatase YdeN: mRNA target
- fumC, fumarase C: mRNA target
- asr, periplasmic chaperone Asr: mRNA target
- rbsK, ribokinase: mRNA target
- yhjJ, peptidase M16 family protein YhjJ: mRNA target
- mraZ, DNA-binding transcriptional repressor MraZ: mRNA target
- sdhC, succinate:quinone oxidoreductase, membrane protein SdhC: mRNA target, target positions 196..207; sRNA positions 3..15
